# CDK18 (cyclin dependent kinase 18)

Organism: Homo sapiens
Source: PhosphoSitePlus kinase-substrate dataset
Notation: residue and position, then seven residues on each side, with modifiable residues in lower case

Substrates (1):
- RB1 (RB transcriptional corepressor 1): S795 sPykFPssPLrIPGG in Rb_C (in vitro); S807 PGGNIyIsPLksPyk in Rb_C (in vitro); S811 IyIsPLksPykIsEG in Rb_C (in vitro)
